Organism: Homo sapiens
Assembly: Heterodimer

Components:
- CCNA2 (Cyclin-A2, UniProt P20248), 1 copy
- CDK2 (Cyclin-dependent kinase 2, UniProt P24941), 1 copy

EC: 2.7.11.22
Rhea reactions: RHEA:17989, RHEA:46608
PDB structures: 1e9h, 1VYW, 2wip, 1fin, 1fvv, 1h1p, 1h1q, 1h1r, 1h1s, 1jst, 1ogu, 1oi9, 1oiu, 1oiy, 1p5e, 1pkd, 2bkz, 2bpm, 2c4g, 2c5n, 2c5o, 2c5x, 2c6t, 2cjm, 2i40, 2iw6, 2iw8, 2iw9, 2uzb, 2uzd, 2uze, 2uzl, 2wih, 2wpa, 2wxv, 3eid, 3ej1, 3eoc, 3f5x, 4bck, 4bcm, 4bcn, 4bcp, 4cfm, 4eoj, 4cfx, 4cfu, 4cfv, 4cfw, 4cfn, 4eoi, 4eok, 4eol, 4eom, 4eon, 4eoo, 4eop, 4eoq, 4eor, 4eos, 4fx3
ChEMBL targets: CHEMBL3038469
Evidence: physical interaction evidence used in manual assertion (ECO:0000353); intact:EBI-1039274

Complex: Cyclin A2-CDK2 complex
Complex Portal accession: CPX-2006

Cyclin-dependent protein kinase complex. Required in G1 phase of cell cycle. Complex formation enables substrate binding to the kinase, leads to a rearrangement of the catalytic site and exposes Thr-160 of CDK2 for phosphorylation and subsequent activation.

Gene Ontology: cyclin A2-CDK2 complex (GO:0097124); cyclin-dependent protein serine/threonine kinase activity (GO:0004693)